Organism: Homo sapiens

Regulation collected from pathway and interaction resources:
- Signalling regulators without a cited paper, each activates [this gene product]: ATF2, JUN [Wang]
- BCL11A (BCL11 transcription factor A) represses transcription of [this gene product] [GOA, Pavlidis2021, SIGNOR; PMID 19153051, 20395365, 20712774, 23576758, 29606353]
- CHD4 (ATP-dependent chromatin remodeler CHD4) represses transcription of [this gene product] [GOA; PMID 33859416]
- CREB1 (Cyclic AMP-responsive element-binding protein 1) induces transcription of [this gene product] [Pavlidis2021; PMID 19861239]
- GATA1 (Erythroid transcription factor) represses transcription of [this gene product] [SIGNOR; PMID 20395365]
- JUN (Transcription factor Jun) induces transcription of [this gene product] [Pavlidis2021; PMID 19861239]
- KLF11 (Krueppel-like factor 11) induces transcription of [this gene product] [SIGNOR; PMID 10207080]
- NFE2 (Transcription factor NF-E2 45 kDa subunit) induces transcription of [this gene product] [SIGNOR; PMID 16287851]
- SOX6 (Transcription factor SOX-6) represses transcription of [this gene product] [SIGNOR; PMID 20395365]
- YBX3 (Y-box-binding protein 3) represses transcription of [this gene product] [ExTRI, HTRI, HTRIdb, NTNU.Curated; PMID 20636440]
- ZNF410 (Zinc finger protein 410) represses transcription of [this gene product] [GOA; PMID 33301730]
- Binding partners, no direction known: HBA1 [HINT, HuRI, IntAct, SPIKE; PMID 37006610, 881729, 32296183]; [this gene product] [HINT, HPRD; PMID 11514664, 11827978, 37006610]; SMAD5 [HPRD, SPIKE; PMID 15231748]

Intercellular roles and location: intracellular

Target: HBG2
Identifier: P69892
Protein name: Hemoglobin subunit gamma-2